Swat2004_Mammalian_G1_S_Transition (BioModels BIOMD0000000228)

Organism: Mammalia
Publication: PMID 15231543
Annotated as: Reactome REACT_1783, GO:0000083

This is the extended model described the article:
Bifurcation analysis of the regulatory modules of the mammalian G1/S transition.
Swat M, Kel A, Herzel H. Bioinformatics 2004 Jul 10;20(10):1506-11. PMID: 15231543 , doi: 10.1093/bioinformatics/bth110
Abstract:
MOTIVATION: Mathematical models of the cell cycle can contribute to an understanding of its basic mechanisms. Modern simulation tools make the analysis of key components and their interactions very effective. This paper focuses on the role of small modules and feedbacks in the gene-protein network governing the G1/S transition in mammalian cells. Mutations in this network may lead to uncontrolled cell proliferation. Bifurcation analysis helps to identify the key components of this extremely complex interaction network.
RESULTS: We identify various positive and negative feedback loops in the network controlling the G1/S transition. It is shown that the positive feedback regulation of E2F1 and a double activator-inhibitor module can lead to bistability. Extensions of the core module preserve the essential features such as bistability. The complete model exhibits a transcritical bifurcation in addition to bistability. We relate these bifurcations to the cell cycle checkpoint and the G1/S phase transition point. Thus, core modules can explain major features of the complex G1/S network and have a robust decision taking function.

Compartments: cell (size 1)

Species
- pRB: initial 0.1; UniProt P06400 RB1. retinoblastoma tumor suppressor protein
- pRBp: initial 0.1; UniProt P06400 RB1. monophosphorlyated pRB
- E2F1: initial 0.1; UniProt Q01094 E2F1. dimers of E2F1-6 and DP1,2
- CycD/cdk4,6(i): symbol CycDi; initial 0.1; UniProt P30281 CCND3; UniProt P11802 CDK4; UniProt Q00534 CDK6
- CycD/cdk4,6(a): symbol CycDa; initial 0.1; UniProt Q00534 CDK6; UniProt P11802 CDK4; UniProt P30281 CCND3
- AP1: initial 0.1; UniProt P01100 FOS. c-Jun/Fos dimers
- pRBpp: initial 0.1; UniProt P06400 RB1. diphosphorylated form of pRB
- CycE/cdk2(i): symbol CycEi; initial 0.1; UniProt P24864 CCNE1; UniProt O96020 CCNE2; UniProt P24941 CDK2
- CycEa/cdk2(a): symbol CycEa; initial 0.1; UniProt P24864 CCNE1; UniProt O96020 CCNE2; UniProt P24941 CDK2

Reactions
1. pRB synthesis: (nothing) => pRB
   modifiers: pRB, pRBp (lowers the rate), E2F1 (raises the rate)
   rate = cell * k1 * E2F1 / (Km1 + E2F1) * J11 / (J11 + pRB) * J61 / (J61 + pRBp)
   GO:0006412
2. pRB phosphorylation: pRB => pRBp
   modifiers: pRB, CycD/cdk4,6(a) (raises the rate)
   rate = cell * k16 * pRB * CycDa
   GO:0006468
3. pRBp dephosphorylation: pRBp => pRB
   rate = cell * k61 * pRBp
   GO:0006470
4. pRB degradation: pRB => (nothing)
   rate = cell * phi_pRB * pRB
   GO:0030163
5. E2F1 synthesis: (nothing) => E2F1
   modifiers: E2F1, pRB (lowers the rate), pRBp (lowers the rate)
   rate = cell * (kp + k2 * (a^2 + E2F1^2) / (Km2^2 + E2F1^2) * J12 / (J12 + pRB) * J62 / (J62 + pRBp))
   GO:0006412
6. E2F1 degradation: E2F1 => (nothing)
   rate = cell * phi_E2F1 * E2F1
   GO:0030163
7. CycD synthesis: (nothing) => CycD/cdk4,6(i)
   modifiers: E2F1 (raises the rate), pRB (lowers the rate), pRBp (lowers the rate), AP1 (raises the rate)
   rate = cell * (k3 * AP1 + k23 * E2F1 * J13 / (J13 + pRB) * J63 / (J63 + pRBp))
   GO:0006412
8. CycD inibition: CycD/cdk4,6(a) => CycD/cdk4,6(i)
   rate = cell * k43 * CycDa
   GO:0031658
9. CycD activation: CycD/cdk4,6(i) => CycD/cdk4,6(a)
   modifiers: CycD/cdk4,6(i), CycD/cdk4,6(a)
   rate = cell * k34 * CycDi * CycDa / (Km4 + CycDa)
   GO:0031659
10. CycD degradation: CycD/cdk4,6(i) => (nothing)
   rate = cell * phi_CycDi * CycDi
   GO:0030163
11. CycD degradation2: CycD/cdk4,6(a) => (nothing)
   rate = cell * phi_CycDa * CycDa
   GO:0030163
12. AP1 synthesis: (nothing) => AP1
   modifiers: E2F1 (raises the rate), pRB (lowers the rate), pRBp (lowers the rate)
   rate = cell * (Fm + k25 * E2F1 * J15 / (J15 + pRB) * J65 / (J65 + pRBp))
   GO:0006412
13. Ap1 degradation: AP1 => (nothing)
   rate = cell * phi_AP1 * AP1
   GO:0030163
14. pRBp phosphorylation: pRBp => pRBpp
   modifiers: pRBp, CycEa/cdk2(a) (raises the rate)
   rate = cell * k67 * pRBp * CycEa
   GO:0006468
15. pRBpp dephosphorylation: pRBpp => pRBp
   rate = cell * k76 * pRBpp
   GO:0006470
16. pRBpp degradation: pRBpp => (nothing)
   rate = cell * phi_pRBpp * pRBpp
   GO:0030163
17. pRBp degradation: pRBp => (nothing)
   rate = cell * phi_pRBp * pRBp
   GO:0030163
18. CycE synthesis: (nothing) => CycE/cdk2(i)
   modifiers: E2F1 (raises the rate), pRB (lowers the rate), pRBp (lowers the rate)
   rate = cell * k28 * E2F1 * J18 / (J18 + pRB) * J68 / (J68 + pRBp)
   GO:0006412
19. CycE activation: CycE/cdk2(i) => CycEa/cdk2(a)
   modifiers: CycE/cdk2(i), CycEa/cdk2(a)
   rate = cell * k89 * CycEi * CycEa / (Km9 + CycEa)
   GO:0031659
20. CycE inibition: CycEa/cdk2(a) => CycE/cdk2(i)
   rate = cell * k98 * CycEa
   GO:0031658
21. CycE degradation: CycE/cdk2(i) => (nothing)
   rate = cell * phi_CycEi * CycEi
   GO:0030163
22. CycE degradation2: CycEa/cdk2(a) => (nothing)
   rate = cell * phi_CycEa * CycEa
   GO:0030163

Parameters
k1 = 1; Km1 = 0.5; J11 = 0.5; J61 = 5; k16 = 0.4; k61 = 0.3; phi_pRB = 0.005; kp = 0.05; k2 = 1.6; a = 0.04; Km2 = 4; J12 = 5
J62 = 8; phi_E2F1 = 0.1; k3 = 0.05; k23 = 0.3; J13 = 0.002; J63 = 2; k34 = 0.04; Km4 = 0.3; phi_CycDi = 0.023; k43 = 0.01; phi_CycDa = 0.03; Fm = 0.005
k25 = 0.9; J15 = 0.001; J65 = 6; phi_AP1 = 0.01; k67 = 0.7; k76 = 0.1; phi_pRBpp = 0.04; phi_pRBp = 0.06; k28 = 0.06; J18 = 0.6; J68 = 7; k89 = 0.07
Km9 = 0.005; k98 = 0.01; phi_CycEi = 0.06; phi_CycEa = 0.05